Ortholog: trafficking protein particle complex subunit 1
KEGG ortholog K20300
Symbol: TRAPPC1, BET5

Functional classification
KEGG Orthology (KO) > Brite Hierarchies > Protein families: genetic information processing > Membrane trafficking
Membrane trafficking > Endosome - Golgi transport > Tethering complex > TRAPP complex II
Membrane trafficking > Endoplasmic reticulum (ER) - Golgi transport > Forward pathways > TRAPP complex I

Genes in model organisms
Homo sapiens (human): TRAPPC1
Mus musculus (house mouse): Trappc1
Drosophila melanogaster (fruit fly): Bet5
Caenorhabditis elegans (nematode): trpp-1
Saccharomyces cerevisiae (budding yeast): BET5
Arabidopsis thaliana (thale cress): AT1G51160
Rattus norvegicus (rat): Trappc1
Danio rerio (zebrafish): trappc1
Schizosaccharomyces pombe (fission yeast): bet5
Oryza sativa japonica (Japanese rice): 4323988

References
Yip CK et al. Molecular architecture of the TRAPPII complex and implications for vesicle tethering. Nat Struct Mol Biol 17:1298-304 (2010) doi:10.1038/nsmb.1914
